Pathway: dUMP biosynthesis
Organism: Neisseria meningitidis serogroup C (strain 053442)

Class: Pyrimidine metabolism

Sub-pathway: dUMP from dCTP (dUTP route)
Step 1 of 2: dCTP deaminase, gene dcd (NMCC_0807), UniProt A9M3Z7, EC 3.5.4.13
  dCTP + H2O + H(+) = dUTP + NH4(+) [RHEA:22680]
  Evidence for the pathway: by sequence model
Step 2 of 2: Deoxyuridine 5'-triphosphate nucleotidohydrolase, gene dut (NMCC_0854), UniProt A9M439, EC 3.6.1.23
  dUTP + H2O = dUMP + diphosphate + H(+) [RHEA:10248]
  Cofactors: Mg(2+)
  Evidence for the pathway: by sequence model
